Relations of Homo sapiens CHPT1 in HumanCyc, through Pathway Commons
The pairs below are inferred automatically from reactions and complexes. Any citations are for those, not for the pair itself.

CHPT1 catalyses a step that precedes the step catalysed by ABCB1 [PMID 8898203]; ABCB4 [PMID 7912658, 11826283]; CMPK1 [PMID 10191259, 10462544, 11912132, 12221122]; CMPK2; LCAT; LRAT [PMID 1503811, 9920938, 14596594, 15474300]; OC90; PLA2G10; PLA2G12A; PLA2G1B [PMID 6352085]; PLA2G2A [PMID 9272153, 9417066]; PLA2G2D; PLA2G2E; PLA2G2F; PLA2G3; PLA2G4A [PMID 2002059, 9671731, 10191259, 10359595, 10893425, 11080672 and 7 more]; PLA2G4B; PLA2G4C; PLA2G4D; PLA2G4E; PLA2G4F; PLA2G5; PLA2G6 [PMID 9671731, 10191259, 10359595, 10893425, 11080672, 12216837 and 6 more]; PLAAT1 [PMID 22825852]; PLAAT2 [PMID 22825852].
CHPT1 catalyses a step that precedes the step catalysed by PLAAT3 [PMID 22825852]; PLAAT4 [PMID 22825852]; PLAAT5 [PMID 19000777]; PLB1; PLD1 [PMID 20359546]; PLD2 [PMID 9395408, 9582313]; PLD3; PLD4; PLD6; PNPLA8; PTDSS1 [PMID 19014349]; SAMD8; SGMS1 [PMID 4339164, 4817756, 10191259, 10893425, 12216837, 12221122 and 4 more]; SGMS2.